EPB42
Organism: Homo sapiens
Identifier: P16452
Protein name: Protein 4.2

Regulation collected from pathway and interaction resources:
1. Signalling regulators without a cited paper, each acts on EPB42: PRKACA, PRKX, PRKY [PhosphoSite, phosphoELM]
2. CBFA2T3 (Transcriptional corepressor CBFA2T3) induces transcription of EPB42 [IntAct; PMID 19799863]
3. GATA1 (Erythroid transcription factor) induces transcription of EPB42 [ENCODE-proximal, ExTRI, NTNU.Curated, TFactS; PMID 10395794]
4. MYC (Myc proto-oncogene protein) induces transcription of EPB42 [DoRothEA-A, HOCOMOCO, HTRI, HTRIdb, JASPAR, RegNetwork, TRED, DoRothEA confidence A; PMID 12695333]
5. Phosphorylation at Ser278 by PRKACA [PhosphoSite, phosphoELM]; PRKX [PhosphoSite, phosphoELM]; PRKY [PhosphoSite, phosphoELM]
6. Binding partners, no direction known: ANK1 [HINT, HPRD; PMID 35655099, 35835865, 2968981]; SPINK7 [HINT, HPRD, Lit-BM-17, SPIKE; PMID 12646258, 12970870, 17145710]; STX12 [HINT, HPRD; PMID 10610180, 11936273]

Intercellular roles and location: intracellular, plasma membrane